Organism: Homo sapiens

Complexes listed under this subunit:
DBIRD complex: [this subunit], CCAR2 [CORUM, ComplexPortal; PMID 14755292, 22446626]

Subunit: ZNF326